An enzyme

Name of this enzyme: Transferred to 2.7.11.4
EC 2.7.1.115
Class: Transferases > Transferring phosphorus-containing groups > Phosphotransferases with an alcohol group as acceptor

## Comment
- Transferred entry: [3-methyl-2-oxobutanoate dehydrogenase (lipoamide)] kinase. Now EC 2.7.11.4, [3-methyl-2-oxobutanoate dehydrogenase (acetyl-transferring)] kinase

## History
- EC 2.7.1.115 created 1986, deleted 2005
